Reaction: GDP + (Gal)4 (Glc)1 (GlcNAc)3 (LFuc)3 (Cer)1 = GDP-L-fucose + a neolactoside VI(2)-alpha-Fuc,IV(6)-beta-[Fuc-alpha-(1->2)-Gal-beta-(1->4)-GlcNAc]-nLc6Cer(d18:1(4E))
Not balanced or not checked.

The same reaction in each source database:
- BiGG: GDP C10H12N5O11P2 + H+ + (Gal)4 (Glc)1 (GlcNAc)3 (LFuc)3 (Cer)1 = GDP-L-fucose + (Gal)4 (Glc)1 (GlcNAc)3 (LFuc)2 (Cer)1

Names: Alpha-(1,3)-fucosyltransferase

Source identifiers: BiGG FUT911g_cho
MetaNetX MNXR99746
